Ortholog: actin, alpha cardiac muscle
KEGG ortholog K12314
Symbol: ACTC1

Pathways:
- Cardiac muscle contraction (map04260)
- Adrenergic signaling in cardiomyocytes (map04261)
- Motor proteins (map04814)
- Cytoskeleton in muscle cells (map04820)
- Hypertrophic cardiomyopathy (map05410)
- Dilated cardiomyopathy (map05414)

Diseases:
- Hypertrophic cardiomyopathy (H00292)
- Dilated cardiomyopathy (H00294)
- Atrial septal defect (H00546)
- Left ventricular noncompaction (H01216)
- Restrictive cardiomyopathy (H01219)

Functional classification:
- KEGG Orthology (KO) > Brite Hierarchies > Protein families: signaling and cellular processes > Cytoskeleton proteins
- KEGG Orthology (KO) > Brite Hierarchies > Protein families: signaling and cellular processes > Exosome
- Cytoskeleton proteins > Eukaryotic cytoskeleton proteins > Actin filaments / Microfilaments > Actins > Actins
- Exosome > Exosomal proteins > Exosomal proteins of colorectal cancer cells
- Exosome > Exosomal proteins > Exosomal proteins of bladder cancer cells

Genes in model organisms:
- Homo sapiens (human): ACTC1
- Mus musculus (house mouse): Actc1
- Rattus norvegicus (rat): Actc1
- Danio rerio (zebrafish): acta1b, actc1a, acte1, acta1a, actc2, actc1b

References:
- Jiang HK et al. Reduced ACTC1 expression might play a role in the onset of congenital heart disease by inducing cardiomyocyte apoptosis. Circ J 74:2410-8 (2010) doi:10.1253/circj.CJ-10-0234
